A compound

Properties:
  Formula: C30H52O26
  Exact mass: 828.2747
  Mol weight: 828.72

Reactions:
  2 this compound <=> alpha-Isomaltosyl-(1->3)-alpha-isomaltosyl-(1->4)-maltotriose + Maltotriose (R12984, EC 2.4.1.387)

The compound described above: alpha-Isomaltosyl-(1->4)-maltotriose
KEGG compound C22497

Cross-references:
  PubChem: 497619856
